MNXR121014: 2-hydroxyethyl-CoM:2-mercaptoethanesulfonate lyase (epoxyalkane-ring-forming)

Reaction: 2-Hydroxyethyl-CoM (MNXM163655) = H(+) (MNXM1) + oxirane (MNXM2550) + coenzyme M (MNXM399)
Mass and charge balanced.
Compounds:
- 2-Hydroxyethyl-CoM (MNXM163655; keggC:C21752), C4H10O4S2, charge 0, SMILES O=S(=O)(O)CCSCCO
- H(+) (MNXM1; mnx:PROTON), H, charge 1, SMILES [H+]
- oxirane (MNXM2550; chebi:27561), C2H4O, charge 0, SMILES C1CO1
- coenzyme M (MNXM399; chebi:58319), C2H5O3S2, charge -1, SMILES O=S(=O)([O-])CCS
EC numbers: 4.4.1.23 (2-hydroxypropyl-CoM lyase)

The same reaction in each source database:
- KEGG R11897 (2-hydroxyethyl-CoM:2-mercaptoethanesulfonate lyase (epoxyalkane-ring-forming)): Ethylene oxide + Coenzyme M <=> 2-Hydroxyethyl-CoM
- MetaCyc RXN-17582: 2-hydroxyethyl-CoM <= coenzyme M + ethylene oxide
- ModelSEED rxn47368: 2-hydroxyethyl-CoM = CoM + Ethylene oxide
